# Molybdate-binding periplasmic protein (modA, PA1863)

Organism: Pseudomonas aeruginosa PAO1
Location: Periplasm
General function: Involved in molybdate transmembrane-transporting ATPase activity
Specific function: Involved in the transport of molybdenum into the cell. Binds molybdate with high specificity and affinity

## Metabolites
Adenosine triphosphate; ADP; Hydrogen ion; Molybdate; Phosphate; Sulfate; Water

## Gene Ontology
Component: cell part; outer membrane-bounded periplasmic space; periplasmic space
Function: anion transmembrane transporter activity; inorganic anion transmembrane transporter activity; ion transmembrane transporter activity; molybdate ion transmembrane transporter activity; molybdate transmembrane-transporting ATPase activity; substrate-specific transmembrane transporter activity; transmembrane transporter activity; transporter activity
Process: anion transport; establishment of localization; inorganic anion transport; ion transport; molybdate ion transport; transport